EC 3.4.23.16: HIV-1 retropepsin (BRENDA) (part 9 of 19)
Reaction: specific for a P1 residue that is hydrophobic, and P1' variable, but often Pro

Ki (continued):
- 0.000000039 mM for (5S)-3-(3-acetylphenyl)-N-[(2S,3R)-3-hydroxy-4-[[(4-methoxyphenyl)sulfonyl](2-methylpropyl)amino]-1-phenylbutan-2-yl]-2-oxo-1,3-oxazolidine-5-carboxamide (D30N/L63P/N88D mutant protein); Human immunodeficiency virus 1 [Nalam 2010]
- 0.000000039 mM for N-[(2S,3R)-4-[(1,3-benzothiazol-6-ylsulfonyl)(2-methylpropyl)amino]-3-hydroxy-1-phenylbutan-2-yl]-3-hydroxybenzamide (wild-type protein); Human immunodeficiency virus 1 [Nalam 2010]
- 0.00000004 mM for AG1776 (pH 4.7, 37°C, recombinant V6 wild-type enzyme); Human immunodeficiency virus 1 [Clemente 2004]
- 0.00000004 mM for darunavir (mutant enzyme V32I/I47V/V82I, in 0.5 M potassium phosphate buffer, pH 5.6, containing 10% (v/v) glycerol, 2 mM EDTA, 10 mM dithiothreitol, 4 M NaCl, at 37°C); Human immunodeficiency virus 1 [Tie 2012]
- 0.00000004 mM for darunavir (wild type enzyme, in 0.5 M potassium phosphate buffer, pH 5.6, containing 10% (v/v) glycerol, 2 mM EDTA, 10 mM dithiothreitol, 4 M NaCl, at 37°C); Human immunodeficiency virus 1 [Tie 2012]
- 0.00000004 mM for lopinavir (D30N/L63P/N88D mutant protein); Human immunodeficiency virus 1 [Nalam 2010]
- 0.00000004 mM for saquinavir (pH 4.7, wild-type enzyme); Human immunodeficiency virus 1 [Kozisek 2007]
- 0.000000041 mM for (4R)-3-[(2S,3S)-2-hydroxy-3-[[(3-hydroxy-2-methylphenyl)carbonyl]amino]-4-phenylbutanoyl]-5,5-dimethyl-N-(2-methylbenzyl)-1,3-thiazolidine-4-carboxamide; Human immunodeficiency virus 1 [Gohda 2006]
- 0.000000041 mM for darunavir (D30N/L63P/N88D mutant protein); Human immunodeficiency virus 1 [Nalam 2010]
- 0.000000046 mM for atazanavir (wild-type enzyme); Human immunodeficiency virus 1 [Altman 2008a]
- 0.000000046 mM for atazanavir (wild-type protein); Human immunodeficiency virus 1 [Nalam 2010]
- 0.000000046 mM for N-[(2S,3R)-4-[(1,3-benzothiazol-6-ylsulfonyl)[(2S)-2-methylbutyl]amino]-3-hydroxy-1-phenylbutan-2-yl]-3-hydroxybenzamide (wild-type protein); Human immunodeficiency virus 1 [Nalam 2010]
- 0.000000049 mM for (5S)-N-[(2S,3R)-3-hydroxy-4-[[(4-methoxyphenyl)sulfonyl](2-methylpropyl)amino]-1-phenylbutan-2-yl]-3-[3-(methylsulfonyl)phenyl]-2-oxo-1,3-oxazolidine-5-carboxamide (wild type enzyme, in 0.1 M sodium acetate, 1 M sodium chloride, 1 mM EDTA, 1 mM dithiothreitol, 2% (v/v) DMSO, and 1 mg/ml bovine serum albumin, at pH 4.7 and 22°C); Human immunodeficiency virus 1 [Ali 2010]
- 0.00000005 mM for atazanavir; Human immunodeficiency virus 1 [Mimoto 2008]
- 0.00000005 mM for lopinavir; Human immunodeficiency virus 1 [Blackburn 2009]
- 0.000000051 mM for (5S)-3-[3-(acetylamino)phenyl]-N-[(2S,3R)-4-[(1,3-benzodioxol-5-ylsulfonyl)(2-methylpropyl)amino]-3-hydroxy-1-phenylbutan-2-yl]-2-oxo-1,3-oxazolidine-5-carboxamide (wild type enzyme, in 0.1 M sodium acetate, 1 M sodium chloride, 1 mM EDTA, 1 mM dithiothreitol, 2% (v/v) DMSO, and 1 mg/ml bovine serum albumin, at pH 4.7 and 22°C); Human immunodeficiency virus 1 [Ali 2010]
- 0.000000055 mM for ritonavir (wild-type enzyme); Human immunodeficiency virus 1 [Altman 2008a]
- 0.000000055 mM for ritonavir (wild-type protein); Human immunodeficiency virus 1 [Nalam 2010]
- 0.000000057 mM for N2-acetyl-N-[(1S,2R)-3-[(1,3-benzothiazol-6-ylsulfonyl)[(2S)-2-methylbutyl]amino]-1-benzyl-2-hydroxypropyl]-L-valinamide; Human immunodeficiency virus 1 [Altman 2008a]
- 0.000000062 mM for N-[(1S,2R)-1-benzyl-2-hydroxy-3-[[(4-methoxyphenyl)sulfonyl][(2S)-2-methylbutyl]amino]propyl]-4-oxohexanamide; Human immunodeficiency virus 1 [Altman 2008a]
- 0.000000062 mM for N-[(2S,3R)-3-hydroxy-4-[[(4-methoxyphenyl)sulfonyl][(2S)-2-methylbutyl]amino]-1-phenylbutan-2-yl]-4-oxohexanamide (wild-type protein); Human immunodeficiency virus 1 [Nalam 2010]
- 0.000000063 mM for (2S)-N-[(1S,2R)-3-[(1,3-benzothiazol-6-ylsulfonyl)[(2S)-2-methylbutyl]amino]-1-benzyl-2-hydroxypropyl]-2-hydroxy-3-methylbutanamide; Human immunodeficiency virus 1 [Altman 2008a]
- 0.000000063 mM for (2S)-N-[(2S,3R)-4-[(1,3-benzothiazol-6-ylsulfonyl)[(2S)-2-methylbutyl]amino]-3-hydroxy-1-phenylbutan-2-yl]-2-hydroxy-3-methylbutanamide (wild-type protein); Human immunodeficiency virus 1 [Nalam 2010]
- 0.000000063 mM for (5S)-3-(2,4-difluorophenyl)-N-[(2S,3R)-3-hydroxy-4-[[(4-methoxyphenyl)sulfonyl](2-methylpropyl)amino]-1-phenylbutan-2-yl]-2-oxo-1,3-oxazolidine-5-carboxamide (wild type enzyme, in 0.1 M sodium acetate, 1 M sodium chloride, 1 mM EDTA, 1 mM dithiothreitol, 2% (v/v) DMSO, and 1 mg/ml bovine serum albumin, at pH 4.7 and 22°C); Human immunodeficiency virus 1 [Ali 2010]
- 0.000000063 mM for N-[(1S,2R)-3-[(1,3-benzothiazol-6-ylsulfonyl)[(2S)-2-methylbutyl]amino]-1-benzyl-2-hydroxypropyl]-4-oxohexanamide; Human immunodeficiency virus 1 [Altman 2008a]
- 0.000000063 mM for N2-acetyl-N-[(2S,3R)-4-[(1,3-benzothiazol-6-ylsulfonyl)(pentyl)amino]-3-hydroxy-1-phenylbutan-2-yl]-L-valinamide (I50V/A71V mutant protein); Human immunodeficiency virus 1 [Nalam 2010]
- 0.000000065 mM for saquinavir (wild-type enzyme); Human immunodeficiency virus 1 [Altman 2008a]
- 0.000000065 mM for saquinavir (wild-type protein); Human immunodeficiency virus 1 [Nalam 2010]
- 0.000000067 mM for (3R)-N-[(1S,2R)-3-[(1,3-benzothiazol-6-ylsulfonyl)[(2S)-2-methylbutyl]amino]-1-benzyl-2-hydroxypropyl]-3-hydroxypentanamide; Human immunodeficiency virus 1 [Altman 2008a]
- 0.000000068 mM for (3aR,4R,7aS)-hexahydro-4H-furo[2,3-b]pyran-4-yl [(2S,3R)-3-hydroxy-4-{[(4-methoxyphenyl)sulfonyl](2-methylpropyl)amino}-1-phenylbutan-2-yl]carbamate (pH and temperature not specified in the publication); Human immunodeficiency virus 1 [Ghosh 2011]
- 0.00000007 mM for (R)-N-(2,6-dimethylbenzyl)-3-[(2S,3S)-2-hydroxy-3-(3-amino-2-chlorobenzoyl)amino-4-(3,4-methylenedioxyphenyl)butanoyl]-5,5-dimethyl-1,3-thiazolidine-4-carboxamide; Human immunodeficiency virus 1 [Mimoto 2008]
- 0.00000007 mM for atazanavir (HIV-1 subtype B protease); Human immunodeficiency virus 1 [Coman 2008]
- 0.00000007 mM for nelfinavir (pH 4.7, wild-type enzyme); Human immunodeficiency virus 1 [Kozisek 2007]
- 0.00000007 mM for ritonavir (HIV-1 subtype B protease); Human immunodeficiency virus 1 [Coman 2008]
- 0.00000007 mM for saquinavir (mutant enzyme V32I/I47V/V82I, in 0.5 M potassium phosphate buffer, pH 5.6, containing 10% (v/v) glycerol, 2 mM EDTA, 10 mM dithiothreitol, 4 M NaCl, at 37°C); Human immunodeficiency virus 1 [Tie 2012]
- 0.000000073 mM for (5S)-3-(4-acetylphenyl)-N-[(2S,3R)-4-[(1,3-benzothiazol-6-ylsulfonyl)(2-methylpropyl)amino]-3-hydroxy-1-phenylbutan-2-yl]-2-oxo-1,3-oxazolidine-5-carboxamide (wild type enzyme, in 0.1 M sodium acetate, 1 M sodium chloride, 1 mM EDTA, 1 mM dithiothreitol, 2% (v/v) DMSO, and 1 mg/ml bovine serum albumin, at pH 4.7 and 22°C); Human immunodeficiency virus 1 [Ali 2010]
- 0.00000008 mM for (5S)-N-[(2S,3R)-4-[(1,3-benzothiazol-6-ylsulfonyl)(2-methylpropyl)amino]-3-hydroxy-1-phenylbutan-2-yl]-3-(3-fluorophenyl)-2-oxo-1,3-oxazolidine-5-carboxamide (wild type enzyme, in 0.1 M sodium acetate, 1 M sodium chloride, 1 mM EDTA, 1 mM dithiothreitol, 2% (v/v) DMSO, and 1 mg/ml bovine serum albumin, at pH 4.7 and 22°C); Human immunodeficiency virus 1 [Ali 2010]
- 0.000000084 mM for N2-acetyl-N-[(1S,2R)-1-benzyl-2-hydroxy-3-[[(4-methoxyphenyl)sulfonyl](2-methylpropyl)amino]propyl]-L-valinamide; Human immunodeficiency virus 1 [Altman 2008a]
- 0.000000085 mM for (3aS,4S,7aR)-hexahydro-4H-furo[2,3-b]pyran-4-yl {(2S,3R)-3-hydroxy-4-[{[4-(hydroxymethyl)phenyl]sulfonyl}(2-methylpropyl)amino]-1-phenylbutan-2-yl}carbamate (pH and temperature not specified in the publication); Human immunodeficiency virus 1 [Ghosh 2011]
- 0.000000086 mM for (5S)-N-[(2S,3R)-3-hydroxy-4-[[(4-methoxyphenyl)sulfonyl](2-methylpropyl)amino]-1-phenylbutan-2-yl]-2-oxo-3-[2-(trifluoromethyl)phenyl]-1,3-oxazolidine-5-carboxamide (wild type enzyme, in 0.1 M sodium acetate, 1 M sodium chloride, 1 mM EDTA, 1 mM dithiothreitol, 2% (v/v) DMSO, and 1 mg/ml bovine serum albumin, at pH 4.7 and 22°C); Human immunodeficiency virus 1 [Ali 2010]
- 0.000000088 mM for tipranavir (wild-type enzyme); Human immunodeficiency virus 1 [Altman 2008a]
- 0.000000088 mM for tipranavir (wild-type protein); Human immunodeficiency virus 1 [Nalam 2010]
- 0.000000094 mM for N2-acetyl-N-[(2S,3R)-4-[(1,3-benzothiazol-6-ylsulfonyl)(pentyl)amino]-3-hydroxy-1-phenylbutan-2-yl]-L-valinamide (D30N/L63P/N88D mutant protein); Human immunodeficiency virus 1 [Nalam 2010]
- 0.000000097 mM for (5S)-N-[(2S,3R)-4-[(1,3-benzothiazol-6-ylsulfonyl)(2-methylpropyl)amino]-3-hydroxy-1-phenylbutan-2-yl]-2-oxo-3-[2-(trifluoromethyl)phenyl]-1,3-oxazolidine-5-carboxamide (wild type enzyme, in 0.1 M sodium acetate, 1 M sodium chloride, 1 mM EDTA, 1 mM dithiothreitol, 2% (v/v) DMSO, and 1 mg/ml bovine serum albumin, at pH 4.7 and 22°C); Human immunodeficiency virus 1 [Ali 2010]
- 0.000000098 mM for ritonavir; Human immunodeficiency virus 1 [Mimoto 2008]
- 0.000000099 mM for (3aS,5R,6aR)-hexahydro-2H-cyclopenta[b]furan-5-yl-(2S,3R)-3-hydroxy-4-(4-methoxy-N-(((R)-5-oxopyrrolidin-2-yl)methyl)phenylsulfonamido)-1-phenylbutan-2-ylcarbamate (GRL-02031); Human immunodeficiency virus 1 [Ghosh 2009]
- 0.000000099 mM for N2-acetyl-N-[(1S,2R)-3-[(1,3-benzothiazol-6-ylsulfonyl)(2-methylpropyl)amino]-1-benzyl-2-hydroxypropyl]-L-valinamide; Human immunodeficiency virus 1 [Altman 2008a]
- 0.0000001 mM for amprenavir (wild-type enzyme); Human immunodeficiency virus 1 [Altman 2008a]
- 0.0000001 mM for amprenavir (wild-type protein); Human immunodeficiency virus 1 [Nalam 2010]
- 0.00000011 mM for (2S,4S)-N-[(1R,2R)-4-[(1H-benzimidazol-2-ylmethyl)amino]-1-benzyl-2-hydroxy-4-oxobutyl]-2-[(1R)-1-(benzylcarbamoyl)-3-oxo-4-phenylbutyl]-5,5-dimethyl-1,3-thiazolidine-4-carboxamide; Human immunodeficiency virus 1 [Gohda 2006]
- 0.00000011 mM for (3aS,5R,7aR)-hexahydro-4H-furo[2,3-b]pyran-5-yl [(2S,3R)-3-hydroxy-4-{[(4-methoxyphenyl)sulfonyl](2-methylpropyl)amino}-1-phenylbutan-2-yl]carbamate (pH and temperature not specified in the publication); Human immunodeficiency virus 1 [Ghosh 2011]
- 0.00000011 mM for lopinavir (HIV-1 subtype B protease); Human immunodeficiency virus 1 [Coman 2008]
- 0.00000011 mM for saquinavir (wild type enzyme, in 0.5 M potassium phosphate buffer, pH 5.6, containing 10% (v/v) glycerol, 2 mM EDTA, 10 mM dithiothreitol, 4 M NaCl, at 37°C); Human immunodeficiency virus 1 [Tie 2012]
- 0.00000011 mM for tipranavir (HIV-1 subtype C protease); Human immunodeficiency virus 1 [Coman 2008]
- 0.000000112 mM for (2S)-N-[(1S,2S,4S)-1-benzyl-2-hydroxy-4-[[(2S)-3-methyl-2-[[methyl(pyridin-2-ylmethyl)carbamoyl]amino]butanoyl]amino]-5-phenylpentyl]-3-methyl-2-[[methyl(pyridin-2-ylmethyl)carbamoyl]amino]butanamide; Human immunodeficiency virus 1 [Gohda 2006]
- 0.000000113 mM for (5S)-3-(3-aminophenyl)-N-[(2S,3R)-4-[(1,3-benzodioxol-5-ylsulfonyl)(2-methylpropyl)amino]-3-hydroxy-1-phenylbutan-2-yl]-2-oxo-1,3-oxazolidine-5-carboxamide (wild type enzyme, in 0.1 M sodium acetate, 1 M sodium chloride, 1 mM EDTA, 1 mM dithiothreitol, 2% (v/v) DMSO, and 1 mg/ml bovine serum albumin, at pH 4.7 and 22°C); Human immunodeficiency virus 1 [Ali 2010]
- 0.000000117 mM for (5S)-N-[(2S,3R)-4-[(1,3-benzodioxol-5-ylsulfonyl)(2-methylpropyl)amino]-3-hydroxy-1-phenylbutan-2-yl]-3-(3-nitrophenyl)-2-oxo-1,3-oxazolidine-5-carboxamide (wild type enzyme, in 0.1 M sodium acetate, 1 M sodium chloride, 1 mM EDTA, 1 mM dithiothreitol, 2% (v/v) DMSO, and 1 mg/ml bovine serum albumin, at pH 4.7 and 22°C); Human immunodeficiency virus 1 [Ali 2010]
- 0.000000117 mM for N2-acetyl-N-[(2S,3R)-4-[(1,3-benzothiazol-6-ylsulfonyl)(pentyl)amino]-3-hydroxy-1-phenylbutan-2-yl]-L-valinamide (L10I/L63P/A71V/G73S/I84V/L90M mutant protein); Human immunodeficiency virus 1 [Nalam 2010]
- 0.00000012 mM for (3R,3aS,6aR)-hexahydrofuro[2,3-b]furan-3-yl-(2S,3R)-3-hydroxy-4-(4-methoxy-N-(((R)-5-oxopyrrolidin-2-yl)methyl)phenylsulfonamido)-1-phenylbutan-2-ylcarbamate; Human immunodeficiency virus 1 [Ghosh 2009]
- 0.00000012 mM for 4,7-dibenzyl-5,6-dihydroxy-1,3-bis(3-hydroxybenzyl)-1,3-diazepan-2-one; Human immunodeficiency virus 1 [Khedkar 2010]
- 0.00000012 mM for 4,7-dibenzyl-5,6-dihydroxy-1,3-bis(4-hydroxybenzyl)-1,3-diazepan-2-one; Human immunodeficiency virus 1 [Khedkar 2010]
- 0.00000012 mM for indinavir (pH 4.7, wild-type enzyme); Human immunodeficiency virus 1 [Kozisek 2007]
- 0.00000012 mM for N-[(1S,2R)-1-benzyl-2-hydroxy-3-[[(4-methoxyphenyl)sulfonyl][(2S)-2-methylbutyl]amino]propyl]-3-hydroxybenzamide; Human immunodeficiency virus 1 [Altman 2008a]
- 0.00000012 mM for N-[(1S,2R)-3-[(1,3-benzothiazol-6-ylsulfonyl)(2-methylpropyl)amino]-1-benzyl-2-hydroxypropyl]-4-oxohexanamide; Human immunodeficiency virus 1 [Altman 2008a]
- 0.00000012 mM for N-[(1S,2R)-3-[(1,3-benzothiazol-6-ylsulfonyl)(2-methylpropyl)amino]-1-benzyl-2-hydroxypropyl]cyclopropane-1,1-dicarboxamide; Human immunodeficiency virus 1 [Altman 2008a]
- 0.00000012 mM for N-[(2S,3R)-4-[(1,3-benzothiazol-6-ylsulfonyl)(2-methylpropyl)amino]-3-hydroxy-1-phenylbutan-2-yl]-3-hydroxybenzamide (D30N/L63P/N88D mutant protein); Human immunodeficiency virus 1 [Nalam 2010]
- 0.000000122 mM for (5S)-3-[3-(acetylamino)phenyl]-N-[(2S,3R)-3-hydroxy-4-[[(4-methoxyphenyl)sulfonyl](2-methylpropyl)amino]-1-phenylbutan-2-yl]-2-oxo-1,3-oxazolidine-5-carboxamide (wild type enzyme, in 0.1 M sodium acetate, 1 M sodium chloride, 1 mM EDTA, 1 mM dithiothreitol, 2% (v/v) DMSO, and 1 mg/ml bovine serum albumin, at pH 4.7 and 22°C); Human immunodeficiency virus 1 [Ali 2010]
- 0.000000128 mM for (5S)-3-(4-fluorophenyl)-N-[(2S,3R)-3-hydroxy-4-[[(4-methoxyphenyl)sulfonyl](2-methylpropyl)amino]-1-phenylbutan-2-yl]-2-oxo-1,3-oxazolidine-5-carboxamide (wild type enzyme, in 0.1 M sodium acetate, 1 M sodium chloride, 1 mM EDTA, 1 mM dithiothreitol, 2% (v/v) DMSO, and 1 mg/ml bovine serum albumin, at pH 4.7 and 22°C); Human immunodeficiency virus 1 [Ali 2010]
- 0.00000013 mM for (3R)-N-[(1S,2R)-3-[(1,3-benzothiazol-6-ylsulfonyl)(2-methylpropyl)amino]-1-benzyl-2-hydroxypropyl]-3-hydroxypentanamide; Human immunodeficiency virus 1 [Altman 2008a]
- 0.00000013 mM for (5S)-N-[(2S,3R)-3-hydroxy-4-[[(4-methoxyphenyl)sulfonyl](2-methylpropyl)amino]-1-phenylbutan-2-yl]-2-oxo-3-[3-(trifluoromethoxy)phenyl]-1,3-oxazolidine-5-carboxamide (wild type enzyme, in 0.1 M sodium acetate, 1 M sodium chloride, 1 mM EDTA, 1 mM dithiothreitol, 2% (v/v) DMSO, and 1 mg/ml bovine serum albumin, at pH 4.7 and 22°C); Human immunodeficiency virus 1 [Ali 2010]
- 0.00000013 mM for atazanavir (HIV-1 subtype C protease); Human immunodeficiency virus 1 [Coman 2008]
- 0.00000013 mM for N-[(1S,2R)-1-benzyl-2-hydroxy-3-[[(4-methoxyphenyl)sulfonyl](2-methylpropyl)amino]propyl]-3-hydroxybenzamide; Human immunodeficiency virus 1 [Altman 2008a]
- 0.00000013 mM for N-[(1S,2R)-3-[(1,3-benzothiazol-6-ylsulfonyl)[(2S)-2-methylbutyl]amino]-1-benzyl-2-hydroxypropyl]cyclopropane-1,1-dicarboxamide; Human immunodeficiency virus 1 [Altman 2008a]
- 0.000000133 mM for (5S)-N-[(2S,3R)-4-[(1,3-benzothiazol-6-ylsulfonyl)(2-methylpropyl)amino]-3-hydroxy-1-phenylbutan-2-yl]-3-(4-fluorophenyl)-2-oxo-1,3-oxazolidine-5-carboxamide (wild type enzyme, in 0.1 M sodium acetate, 1 M sodium chloride, 1 mM EDTA, 1 mM dithiothreitol, 2% (v/v) DMSO, and 1 mg/ml bovine serum albumin, at pH 4.7 and 22°C); Human immunodeficiency virus 1 [Ali 2010]
- 0.000000134 mM for (R)-N-(2,6-dimethylbenzyl)-3-[(2S,3S)-2-hydroxy-3-(3-amino-2-chlorobenzoyl)amino-4-(3-methoxyphenyl)butanoyl]-5,5-dimethyl-1,3-thiazolidine-4-carboxamide; Human immunodeficiency virus 1 [Mimoto 2008]
- 0.000000136 mM for (5S)-N-[(2S,3R)-3-hydroxy-4-[[(4-methoxyphenyl)sulfonyl](2-methylpropyl)amino]-1-phenylbutan-2-yl]-3-(3-nitrophenyl)-2-oxo-1,3-oxazolidine-5-carboxamide (wild type enzyme, in 0.1 M sodium acetate, 1 M sodium chloride, 1 mM EDTA, 1 mM dithiothreitol, 2% (v/v) DMSO, and 1 mg/ml bovine serum albumin, at pH 4.7 and 22°C); Human immunodeficiency virus 1 [Ali 2010]
- 0.000000136 mM for (5S)-N-[(2S,3R)-4-[[(4-aminophenyl)sulfonyl](2-methylpropyl)amino]-3-hydroxy-1-phenylbutan-2-yl]-2-oxo-3-[2-(trifluoromethyl)phenyl]-1,3-oxazolidine-5-carboxamide (wild type enzyme, in 0.1 M sodium acetate, 1 M sodium chloride, 1 mM EDTA, 1 mM dithiothreitol, 2% (v/v) DMSO, and 1 mg/ml bovine serum albumin, at pH 4.7 and 22°C); Human immunodeficiency virus 1 [Ali 2010]
- 0.000000138 mM for (R)-N-(2,6-dimethylbenzyl)-3-[(2S,3S)-2-hydroxy-3-(3-amino-2-chlorobenzoyl)amino-4-(4-methoxyphenyl)butanoyl]-5,5-dimethyl-1,3-thiazolidine-4-carboxamide; Human immunodeficiency virus 1 [Mimoto 2008]
- 0.000000138 mM for saquinavir; Human immunodeficiency virus 1 [Mimoto 2008]
- 0.00000014 mM for 4,7-dibenzyl-5,6-dihydroxy-1,3-bis[3-(hydroxymethyl)benzyl]-1,3-diazepan-2-one; Human immunodeficiency virus 1 [Khedkar 2010]
- 0.000000142 mM for (5S)-N-[(2S,3R)-4-[(1,3-benzodioxol-5-ylsulfonyl)(2-methylpropyl)amino]-3-hydroxy-1-phenylbutan-2-yl]-2-oxo-3-[2-(trifluoromethyl)phenyl]-1,3-oxazolidine-5-carboxamide (wild type enzyme, in 0.1 M sodium acetate, 1 M sodium chloride, 1 mM EDTA, 1 mM dithiothreitol, 2% (v/v) DMSO, and 1 mg/ml bovine serum albumin, at pH 4.7 and 22°C); Human immunodeficiency virus 1 [Ali 2010]
- 0.00000015 mM for (5S)-N-[(2S,3R)-4-[(1,3-benzothiazol-6-ylsulfonyl)(2-methylpropyl)amino]-3-hydroxy-1-phenylbutan-2-yl]-3-(2,4-difluorophenyl)-2-oxo-1,3-oxazolidine-5-carboxamide (wild type enzyme, in 0.1 M sodium acetate, 1 M sodium chloride, 1 mM EDTA, 1 mM dithiothreitol, 2% (v/v) DMSO, and 1 mg/ml bovine serum albumin, at pH 4.7 and 22°C); Human immunodeficiency virus 1 [Ali 2010]
- 0.00000015 mM for amprenavir (L10I/G48V/I54V/L63P/V82A mutant protein); Human immunodeficiency virus 1 [Nalam 2010]
- 0.00000015 mM for tert-butoxycarbonyl-Phe-psi[S-CH(OH)CH2NH]-Phe-Glu-Phe-NH2 (wild-type enzyme); Human immunodeficiency virus 1 [Skalova 2006]
- 0.000000152 mM for (R)-N-(2,6-dimethylbenzyl)-3-[(2S,3S)-2-hydroxy-3-(3-amino-2-chlorobenzoyl)amino-4-(4-ethoxyphenyl)butanoyl]-5,5-dimethyl-1,3-thiazolidine-4-carboxamide; Human immunodeficiency virus 1 [Mimoto 2008]
- 0.00000016 mM for (5S)-3-(3-acetylphenyl)-N-[(2S,3R)-3-hydroxy-4-[[(4-methoxyphenyl)sulfonyl](2-methylpropyl)amino]-1-phenylbutan-2-yl]-2-oxo-1,3-oxazolidine-5-carboxamide (L10I/G48V/I54V/L63P/V82A mutant protein); Human immunodeficiency virus 1 [Nalam 2010]
- 0.000000163 mM for (R)-N-(2-methylbenzyl)-3-[(2S,3S)-2-hydroxy-3-(3-amino-2-chlorobenzoyl)amino-4-(3,4-methylenedioxyphenyl)butanoyl]-5,5-dimethyl-1,3-thiazolidine-4-carboxamide; Human immunodeficiency virus 1 [Mimoto 2008]
- 0.000000163 mM for methyl [3-[(5S)-5-[[(2S,3R)-3-hydroxy-4-[[(4-methoxyphenyl)sulfonyl](2-methylpropyl)amino]-1-phenylbutan-2-yl]carbamoyl]-2-oxo-1,3-oxazolidin-3-yl]phenyl]carbamate (wild type enzyme, in 0.1 M sodium acetate, 1 M sodium chloride, 1 mM EDTA, 1 mM dithiothreitol, 2% (v/v) DMSO, and 1 mg/ml bovine serum albumin, at pH 4.7 and 22°C); Human immunodeficiency virus 1 [Ali 2010]
- 0.000000167 mM for (5S)-N-[(2S,3R)-4-[(1,3-benzodioxol-5-ylsulfonyl)(2-methylpropyl)amino]-3-hydroxy-1-phenylbutan-2-yl]-3-(4-fluorophenyl)-2-oxo-1,3-oxazolidine-5-carboxamide (wild type enzyme, in 0.1 M sodium acetate, 1 M sodium chloride, 1 mM EDTA, 1 mM dithiothreitol, 2% (v/v) DMSO, and 1 mg/ml bovine serum albumin, at pH 4.7 and 22°C); Human immunodeficiency virus 1 [Ali 2010]
- 0.00000017 mM for amprenavir; Human immunodeficiency virus 1 [Blackburn 2009]
- 0.00000017 mM for amprenavir (wild type enzyme, in 0.5 M potassium phosphate buffer, pH 5.6, containing 10% (v/v) glycerol, 2 mM EDTA, 10 mM dithiothreitol, 4 M NaCl, at 37°C); Human immunodeficiency virus 1 [Tie 2012]
- 0.00000017 mM for N-[(1S,2R)-1-benzyl-2-hydroxy-3-[[(4-methoxyphenyl)sulfonyl](2-methylpropyl)amino]propyl]cyclopropane-1,1-dicarboxamide; Human immunodeficiency virus 1 [Altman 2008a]
- 0.00000018 mM for (5S)-3-(4-acetylphenyl)-N-[(2S,3R)-3-hydroxy-4-[[(4-methoxyphenyl)sulfonyl](2-methylpropyl)amino]-1-phenylbutan-2-yl]-2-oxo-1,3-oxazolidine-5-carboxamide (D30N/L63P/N88D mutant protein); Human immunodeficiency virus 1 [Nalam 2010]
- 0.00000018 mM for indinavir (wild-type enzyme); Human immunodeficiency virus 1 [Altman 2008a]
- 0.00000018 mM for indinavir (wild-type protein); Human immunodeficiency virus 1 [Nalam 2010]
- 0.00000019 mM for AG1776 (pH 4.7, 37°C, recombinant V6 mutant I54V); Human immunodeficiency virus 1 [Clemente 2004]
- 0.00000019 mM for lopinavir (HIV-1 subtype C protease); Human immunodeficiency virus 1 [Coman 2008]
- 0.000000196 mM for (5S)-N-[(2S,3R)-3-hydroxy-4-[[[4-(hydroxymethyl)phenyl]sulfonyl](2-methylpropyl)amino]-1-phenylbutan-2-yl]-2-oxo-3-[3-(trifluoromethyl)phenyl]-1,3-oxazolidine-5-carboxamide (wild type enzyme, in 0.1 M sodium acetate, 1 M sodium chloride, 1 mM EDTA, 1 mM dithiothreitol, 2% (v/v) DMSO, and 1 mg/ml bovine serum albumin, at pH 4.7 and 22°C); Human immunodeficiency virus 1 [Ali 2010]
- 0.0000002 mM for saquinavir (pH 5.0, 37°C, wild-type enzyme); Human immunodeficiency virus 1 [Ermolieff 1997]
- 0.0000002 mM for saquinavir (wild-type protein); Human immunodeficiency virus 1 [Mahalingam 2010]
- 0.000000206 mM for (5S)-N-[(2S,3R)-4-[(1,3-benzodioxol-5-ylsulfonyl)(2-methylpropyl)amino]-3-hydroxy-1-phenylbutan-2-yl]-2-oxo-3-phenyl-1,3-oxazolidine-5-carboxamide (wild type enzyme, in 0.1 M sodium acetate, 1 M sodium chloride, 1 mM EDTA, 1 mM dithiothreitol, 2% (v/v) DMSO, and 1 mg/ml bovine serum albumin, at pH 4.7 and 22°C); Human immunodeficiency virus 1 [Ali 2010]
- 0.000000207 mM for (5S)-3-(4-fluorophenyl)-N-[(2S,3R)-3-hydroxy-4-[[[4-(hydroxymethyl)phenyl]sulfonyl](2-methylpropyl)amino]-1-phenylbutan-2-yl]-2-oxo-1,3-oxazolidine-5-carboxamide (wild type enzyme, in 0.1 M sodium acetate, 1 M sodium chloride, 1 mM EDTA, 1 mM dithiothreitol, 2% (v/v) DMSO, and 1 mg/ml bovine serum albumin, at pH 4.7 and 22°C); Human immunodeficiency virus 1 [Ali 2010]
- 0.00000021 mM for (3S)-tetrahydrofuran-3-yl [(2S,3S)-4-[(4R)-5,5-dimethyl-4-[(2-methylbenzyl)carbamoyl]-1,3-thiazolidin-3-yl]-3-hydroxy-4-oxo-1-phenylbutan-2-yl]carbamate; Human immunodeficiency virus 1 [Ghosh 2010]
- 0.00000021 mM for amprenavir (D30N/L63P/N88D mutant protein); Human immunodeficiency virus 1 [Nalam 2010]
- 0.00000021 mM for N-[(1S,2R)-1-benzyl-2-hydroxy-3-[[(4-methoxyphenyl)sulfonyl][(2S)-2-methylbutyl]amino]propyl]cyclopropane-1,1-dicarboxamide; Human immunodeficiency virus 1 [Altman 2008a]
- 0.00000021 mM for N-[(1S,2R)-3-[(1,3-benzothiazol-6-ylsulfonyl)(pentyl)amino]-1-benzyl-2-hydroxypropyl]cyclopropane-1,1-dicarboxamide; Human immunodeficiency virus 1 [Altman 2008a]
- 0.000000212 mM for (5S)-3-(2,4-difluorophenyl)-N-[(2S,3R)-3-hydroxy-4-[[[4-(hydroxymethyl)phenyl]sulfonyl](2-methylpropyl)amino]-1-phenylbutan-2-yl]-2-oxo-1,3-oxazolidine-5-carboxamide (wild type enzyme, in 0.1 M sodium acetate, 1 M sodium chloride, 1 mM EDTA, 1 mM dithiothreitol, 2% (v/v) DMSO, and 1 mg/ml bovine serum albumin, at pH 4.7 and 22°C); Human immunodeficiency virus 1 [Ali 2010]
- 0.000000225 mM for (5S)-N-[(2S,3R)-4-[[(4-aminophenyl)sulfonyl](2-methylpropyl)amino]-3-hydroxy-1-phenylbutan-2-yl]-2-oxo-3-[3-(trifluoromethoxy)phenyl]-1,3-oxazolidine-5-carboxamide (wild type enzyme, in 0.1 M sodium acetate, 1 M sodium chloride, 1 mM EDTA, 1 mM dithiothreitol, 2% (v/v) DMSO, and 1 mg/ml bovine serum albumin, at pH 4.7 and 22°C); Human immunodeficiency virus 1 [Ali 2010]
- 0.000000227 mM for N2-acetyl-N-[(2S,3R)-4-[(1,3-benzothiazol-6-ylsulfonyl)(pentyl)amino]-3-hydroxy-1-phenylbutan-2-yl]-L-valinamide (L10I/G48V/I54V/L63P/V82A mutant protein); Human immunodeficiency virus 1 [Nalam 2010]
- 0.000000232 mM for (5S)-N-[(2S,3R)-4-[(1,3-benzothiazol-6-ylsulfonyl)(2-methylpropyl)amino]-3-hydroxy-1-phenylbutan-2-yl]-3-(3,4-difluorophenyl)-2-oxo-1,3-oxazolidine-5-carboxamide (wild type enzyme, in 0.1 M sodium acetate, 1 M sodium chloride, 1 mM EDTA, 1 mM dithiothreitol, 2% (v/v) DMSO, and 1 mg/ml bovine serum albumin, at pH 4.7 and 22°C); Human immunodeficiency virus 1 [Ali 2010]
- 0.000000235 mM for (5S)-N-[(2S,3R)-3-hydroxy-4-[[[4-(hydroxymethyl)phenyl]sulfonyl](2-methylpropyl)amino]-1-phenylbutan-2-yl]-2-oxo-3-[2-(trifluoromethyl)phenyl]-1,3-oxazolidine-5-carboxamide (wild type enzyme, in 0.1 M sodium acetate, 1 M sodium chloride, 1 mM EDTA, 1 mM dithiothreitol, 2% (v/v) DMSO, and 1 mg/ml bovine serum albumin, at pH 4.7 and 22°C); Human immunodeficiency virus 1 [Ali 2010]
- 0.000000236 mM for (5S)-3-(3-acetylphenyl)-N-[(2S,3R)-3-hydroxy-4-[[[4-(hydroxymethyl)phenyl]sulfonyl](2-methylpropyl)amino]-1-phenylbutan-2-yl]-2-oxo-1,3-oxazolidine-5-carboxamide (wild type enzyme, in 0.1 M sodium acetate, 1 M sodium chloride, 1 mM EDTA, 1 mM dithiothreitol, 2% (v/v) DMSO, and 1 mg/ml bovine serum albumin, at pH 4.7 and 22°C); Human immunodeficiency virus 1 [Ali 2010]
- 0.000000239 mM for (5S)-N-[(2S,3R)-4-[(1,3-benzodioxol-5-ylsulfonyl)(2-methylpropyl)amino]-3-hydroxy-1-phenylbutan-2-yl]-2-oxo-3-[3-(trifluoromethoxy)phenyl]-1,3-oxazolidine-5-carboxamide (wild type enzyme, in 0.1 M sodium acetate, 1 M sodium chloride, 1 mM EDTA, 1 mM dithiothreitol, 2% (v/v) DMSO, and 1 mg/ml bovine serum albumin, at pH 4.7 and 22°C); Human immunodeficiency virus 1 [Ali 2010]
- 0.00000024 mM for (3R,3aS,6aR)-hexahydrofuro[2,3-b]furan-3-yl-(2S,3R)-4-(4-amino-N-(((S)-2-oxooxazolidin-4-yl)methyl)phenylsulfonamido)-3-hydroxy-1-phenylbutan-2-ylcarbamate; Human immunodeficiency virus 1 [Ghosh 2009]
- 0.00000024 mM for (5S)-3-(3-acetylphenyl)-N-[(2S,3R)-4-[(1,3-benzodioxol-5-ylsulfonyl)(2-methylpropyl)amino]-3-hydroxy-1-phenylbutan-2-yl]-2-oxo-1,3-oxazolidine-5-carboxamide (D30N/L63P/N88D mutant protein); Human immunodeficiency virus 1 [Nalam 2010]
- 0.00000024 mM for JG-365; Human immunodeficiency virus 1 [Ringe 1994]
- 0.00000024 mM for N-[(1S,2R)-1-benzyl-2-hydroxy-3-[[(4-methoxyphenyl)sulfonyl](2-methylpropyl)amino]propyl]-4-oxohexanamide; Human immunodeficiency virus 1 [Altman 2008a]
- 0.000000252 mM for (5S)-N-[(2S,3R)-3-hydroxy-4-[[[4-(hydroxymethyl)phenyl]sulfonyl](2-methylpropyl)amino]-1-phenylbutan-2-yl]-2-oxo-3-phenyl-1,3-oxazolidine-5-carboxamide (wild type enzyme, in 0.1 M sodium acetate, 1 M sodium chloride, 1 mM EDTA, 1 mM dithiothreitol, 2% (v/v) DMSO, and 1 mg/ml bovine serum albumin, at pH 4.7 and 22°C); Human immunodeficiency virus 1 [Ali 2010]
- 0.000000255 mM for (R)-N-(2-methylbenzyl)-3-[(2S,3S)-2-hydroxy-3-(3-amino-2-chlorobenzoyl)amino-4-(3-methoxyphenyl)butanoyl]-5,5-dimethyl-1,3-thiazolidine-4-carboxamide; Human immunodeficiency virus 1 [Mimoto 2008]
- 0.00000026 mM for tert-butoxycarbonyl-Phe-psi[S-CH(OH)CH2]-Phe-Gln-Phe-NH2 (mutant A71V/V82T/I84V enzyme); Human immunodeficiency virus 1 [Skalova 2006]
- 0.00000027 mM for (5S)-N-[(2S,3R)-3-hydroxy-4-[[(4-methoxyphenyl)sulfonyl](2-methylpropyl)amino]-1-phenylbutan-2-yl]-2-oxo-3-[3-(trifluoromethyl)phenyl]-1,3-oxazolidine-5-carboxamide (D30N/L63P/N88D mutant protein); Human immunodeficiency virus 1 [Nalam 2010]
- 0.00000027 mM for ritonavir (HIV-1 subtype C protease); Human immunodeficiency virus 1 [Coman 2008]
- 0.00000028 mM for (3R,3aS,6aR)-hexahydrofuro[2,3-b]furan-3-yl(2S,3R)-4-(4-amino-N-(((S)-5-oxopyrrolidin-2-yl)methyl)phenylsulfonamido)-3-hydroxy-1-phenylbutan-2-ylcarbamate; Human immunodeficiency virus 1 [Ghosh 2009]
- 0.00000028 mM for (3R,3aS,6aR)-hexahydrofuro[2,3-b]furan-3-yl-(2S,3R)-3-hydroxy-4-(4-methoxy-N-(((R)-2-oxooxazolidin-4-yl)methyl)phenylsulfonamido)-1-phenylbutan-2-ylcarbamate; Human immunodeficiency virus 1 [Ghosh 2009]
- 0.00000028 mM for nelfinavir (wild-type enzyme); Human immunodeficiency virus 1 [Altman 2008a]
- 0.00000028 mM for nelfinavir (wild-type protein); Human immunodeficiency virus 1 [Nalam 2010]
- 0.000000286 mM for (5S)-N-[(2S,3R)-3-hydroxy-4-[[[4-(hydroxymethyl)phenyl]sulfonyl](2-methylpropyl)amino]-1-phenylbutan-2-yl]-2-oxo-3-[3-(trifluoromethoxy)phenyl]-1,3-oxazolidine-5-carboxamide (wild type enzyme, in 0.1 M sodium acetate, 1 M sodium chloride, 1 mM EDTA, 1 mM dithiothreitol, 2% (v/v) DMSO, and 1 mg/ml bovine serum albumin, at pH 4.7 and 22°C); Human immunodeficiency virus 1 [Ali 2010]
- 0.000000289 mM for methyl [3-[(5S)-5-([(2S,3R)-4-[(1,3-benzodioxol-5-ylsulfonyl)(2-methylpropyl)amino]-3-hydroxy-1-phenylbutan-2-yl]carbamoyl)-2-oxo-1,3-oxazolidin-3-yl]phenyl]carbamate (wild type enzyme, in 0.1 M sodium acetate, 1 M sodium chloride, 1 mM EDTA, 1 mM dithiothreitol, 2% (v/v) DMSO, and 1 mg/ml bovine serum albumin, at pH 4.7 and 22°C); Human immunodeficiency virus 1 [Ali 2010]
- 0.00000029 mM for (2S)-N-[(1S,2R)-3-[(1,3-benzothiazol-6-ylsulfonyl)(2-methylpropyl)amino]-1-benzyl-2-hydroxypropyl]-2-hydroxy-3-methylbutanamide; Human immunodeficiency virus 1 [Altman 2008a]
- 0.00000029 mM for (3aS,5R,6aR)-hexahydro-2H-cyclopenta[b]furan-5-yl [(2S,3S)-4-[(4R)-5,5-dimethyl-4-[(2-methylbenzyl)carbamoyl]-1,3-thiazolidin-3-yl]-3-hydroxy-4-oxo-1-phenylbutan-2-yl]carbamate; Human immunodeficiency virus 1 [Ghosh 2010]
- 0.00000029 mM for amprenavir (HIV-1 subtype C protease); Human immunodeficiency virus 1 [Coman 2008]
- 0.0000003 mM for indinavir (wild-type protein); Human immunodeficiency virus 1 [Mahalingam 2010]
- 0.00000031 mM for (3aS,5R,6aR)-hexahydro-2H-cyclopenta[b]furan-5-yl-(2S,3R)-3-hydroxy-4-(4-methoxy-N-(((S)-5-oxopyrrolidin-2-yl)methyl)phenylsulfonamido)-1-phenylbutan-2-ylcarbamate; Human immunodeficiency virus 1 [Ghosh 2009]
- 0.00000031 mM for (3aS,5R,6aR)-hexahydro-2H-cyclopenta[b]furan-5-yl-(2S,3R)-4-(4-amino-N-(((R)-5-oxopyrrolidin-2-yl)methyl)phenylsulfonamido)-3-hydroxy-1-phenylbutan-2-ylcarbamate; Human immunodeficiency virus 1 [Ghosh 2009]
- 0.00000031 mM for (3R,3aS,6aR)-hexahydrofuro[2,3-b]furan-3-yl [(2S,3S)-3-hydroxy-4-[(4R)-4-[[4-(hydroxymethyl)-2-methylbenzyl]carbamoyl]-5,5-dimethyl-1,3-thiazolidin-3-yl]-4-oxo-1-phenylbutan-2-yl]carbamate; Human immunodeficiency virus 1 [Ghosh 2010]
- 0.00000031 mM for (3R,3aS,6aR)-hexahydrofuro[2,3-b]furan-3-yl-(2S,3R)-4-(4-amino-N-(((R)-2-oxooxazolidin-4-yl)methyl)phenylsulfonamido)-3-hydroxy-1-phenylbutan-2-ylcarbamate; Human immunodeficiency virus 1 [Ghosh 2009]
- 0.00000031 mM for (R)-N-(2-methylbenzyl)-3-[(2S,3S)-2-hydroxy-3-(3-amino-2-chlorobenzoyl)amino-4-(4-ethoxyphenyl)butanoyl]-5,5-dimethyl-1,3-thiazolidine-4-carboxamide; Human immunodeficiency virus 1 [Mimoto 2008]
- 0.00000031 mM for 4,7-dibenzyl-5,6-dihydroxy-1,3-bis(naphthalen-2-ylmethyl)-1,3-diazepan-2-one; Human immunodeficiency virus 1 [Khedkar 2010]
- 0.00000031 mM for N-[(1S,2R)-3-[(1,3-benzothiazol-6-ylsulfonyl)(pentyl)amino]-1-benzyl-2-hydroxypropyl]-3-hydroxybenzamide; Human immunodeficiency virus 1 [Altman 2008a]
- 0.00000031 mM for N-[(2S,3R)-4-[(1,3-benzothiazol-6-ylsulfonyl)[(2S)-2-methylbutyl]amino]-3-hydroxy-1-phenylbutan-2-yl]-3-hydroxybenzamide (D30N/L63P/N88D mutant protein); Human immunodeficiency virus 1 [Nalam 2010]
- 0.000000311 mM for (R)-N-(2-methylbenzyl)-3-[(2S,3S)-2-hydroxy-3-(3-amino-2-chlorobenzoyl)amino-4-(4-methoxyphenyl)butanoyl]-5,5-dimethyl-1,3-thiazolidine-4-carboxamide; Human immunodeficiency virus 1 [Mimoto 2008]
- 0.000000317 mM for (5S)-3-(4-acetylphenyl)-N-[(2S,3R)-3-hydroxy-4-[[[4-(hydroxymethyl)phenyl]sulfonyl](2-methylpropyl)amino]-1-phenylbutan-2-yl]-2-oxo-1,3-oxazolidine-5-carboxamide (wild type enzyme, in 0.1 M sodium acetate, 1 M sodium chloride, 1 mM EDTA, 1 mM dithiothreitol, 2% (v/v) DMSO, and 1 mg/ml bovine serum albumin, at pH 4.7 and 22°C); Human immunodeficiency virus 1 [Ali 2010]
- 0.000000319 mM for (5S)-3-(3-fluorophenyl)-N-[(2S,3R)-3-hydroxy-4-[[[4-(hydroxymethyl)phenyl]sulfonyl](2-methylpropyl)amino]-1-phenylbutan-2-yl]-2-oxo-1,3-oxazolidine-5-carboxamide (wild type enzyme, in 0.1 M sodium acetate, 1 M sodium chloride, 1 mM EDTA, 1 mM dithiothreitol, 2% (v/v) DMSO, and 1 mg/ml bovine serum albumin, at pH 4.7 and 22°C); Human immunodeficiency virus 1 [Ali 2010]
- 0.00000033 mM for (5S)-3-(3,4-difluorophenyl)-N-[(2S,3R)-3-hydroxy-4-[[[4-(hydroxymethyl)phenyl]sulfonyl](2-methylpropyl)amino]-1-phenylbutan-2-yl]-2-oxo-1,3-oxazolidine-5-carboxamide (wild type enzyme, in 0.1 M sodium acetate, 1 M sodium chloride, 1 mM EDTA, 1 mM dithiothreitol, 2% (v/v) DMSO, and 1 mg/ml bovine serum albumin, at pH 4.7 and 22°C); Human immunodeficiency virus 1 [Ali 2010]
- 0.00000033 mM for atazanavir (L10I/G48V/I54V/L63P/V82A mutant protein); Human immunodeficiency virus 1 [Nalam 2010]
- 0.00000033 mM for darunavir (I50V/A71V mutant protein); Human immunodeficiency virus 1 [Nalam 2010]
- 0.00000034 mM for (3R)-N-[(1S,2R)-1-benzyl-2-hydroxy-3-[[(4-methoxyphenyl)sulfonyl][(2S)-2-methylbutyl]amino]propyl]-3-hydroxypentanamide; Human immunodeficiency virus 1 [Altman 2008a]
- 0.00000034 mM for 4,7-dibenzyl-5,6-dihydroxy-1,3-bis[4-(hydroxymethyl)benzyl]-1,3-diazepan-2-one; Human immunodeficiency virus 1 [Khedkar 2010]
- 0.00000034 mM for amprenavir (I50V/A71V mutant protein); Human immunodeficiency virus 1 [Nalam 2010]

References:
[Ringe 1994] Ringe, D. X-ray structures of retroviral proteases and their inhibitor-bound complexes (1994), Methods Enzymol., 241, 157-177.
[Ermolieff 1997] Ermolieff, J.; Lin, X.; Tang, J. Kinetic properties of saquinavir-resistant mutants of human immunodeficiency virus type 1 protease and their implications in drug resistance in vivo (1997), Biochemistry, 36, 12364-12370.
[Clemente 2004] Clemente, J.C.; Moose, R.E.; Hemrajani, R.; Whitford, L.R.; Govindasamy, L.; Reutzel, R.; McKenna, R.; Agbandje-McKenna, M.; Goodenow, M.M.; Dunn, B.M. Comparing the accumulation of active- and nonactive-site mutations in the HIV-1 protease (2004), Biochemistry, 43, 12141-12151.
[Skalova 2006] Skalova, T.; Dohnalek, J.; Duskova, J.; Petrokova, H.; Hradilek, M.; Soucek, M.; Konvalinka, J.; Hasek, J. HIV-1 protease mutations and inhibitor modifications monitored on a series of complexes. Structural basis for the effect of the A71V mutation on the active site (2006), J. Med. Chem., 49, 5777-5784.
[Coman 2008] Coman, R.M.; Robbins, A.H.; Fernandez, M.A.; Gilliland, C.T.; Sochet, A.A.; Goodenow, M.M.; McKenna, R.; Dunn, B.M. The contribution of naturally occurring polymorphisms in altering the biochemical and structural characteristics of HIV-1 subtype C protease (2008), Biochemistry, 47, 731-743.
[Mimoto 2008] Mimoto, T.; Nojima, S.; Terashima, K.; Takaku, H.; Shintani, M.; Hayashi, H. Structure-activity relationships of novel HIV-1 protease inhibitors containing the 3-amino-2-chlorobenzoyl-allophenylnorstatine structure (2008), Bioorg. Med. Chem., 16, 1299-1308.
[Altman 2008a] Altman, M.D.; Ali, A.; Kumar Reddy, G.S.; Nalam, M.N.; Anjum, S.G.; Cao, H.; Chellappan, S.; Kairys, V.; Fernandes, M.X.; Gilson, M.K.; Schiffer, C.A.; Rana, T.M.; Tidor, B. HIV-1 protease inhibitors from inverse design in the substrate envelope exhibit subnanomolar binding to drug-resistant variants (2008), J. Am. Chem. Soc., 130, 6099-6113.
[Gohda 2006] Gohda, K. A quantitative structure-activity relationship study for structurally diverse HIV-1 protease inhibitors: Contribution of conformational flexibility to inhibitory activity (2006), J. Enzyme Inhib. Med. Chem., 21, 609-615.
[Kozisek 2007] Kozisek, M.; Bray, J.; Rezacova, P.; Saskova, K.; Brynda, J.; Pokorna, J.; Mammano, F.; Rulisek, L.; Konvalinka, J. Molecular analysis of the HIV-1 resistance development: enzymatic activities, crystal structures, and thermodynamics of nelfinavir-resistant HIV protease mutants (2007), J. Mol. Biol., 374, 1005-1016.
[Blackburn 2009] Blackburn, M.E.; Veloro, A.M.; Fanucci, G.E. Monitoring inhibitor-induced conformational population shifts in HIV-1 protease by pulsed EPR spectroscopy (2009), Biochemistry, 48, 8765-8767.
[Ghosh 2010] Ghosh, A.K.; Gemma, S.; Simoni, E.; Baldridge, A.; Walters, D.E.; Ide, K.; Tojo, Y.; Koh, Y.; Amano, M.; Mitsuya, H. Synthesis and biological evaluation of novel allophenylnorstatine-based HIV-1 protease inhibitors incorporating high affinity P2-ligands (2010), Bioorg. Med. Chem. Lett., 20, 1241-1246.
[Ghosh 2009] Ghosh, A.K.; Leshchenko-Yashchuk, S.; Anderson, D.D.; Baldridge, A.; Noetzel, M.; Miller, H.B.; Tie, Y.; Wang, Y.F.; Koh, Y.; Weber, I.T.; Mitsuya, H. Design of HIV-1 protease inhibitors with pyrrolidinones and oxazolidinones as novel P1-ligands to enhance backbone-binding interactions with protease: synthesis, biological evaluation, and protein-ligand X-ray studies (2009), J. Med. Chem., 52, 3902-3914.
[Mahalingam 2010] Mahalingam, A.K.; Axelsson, L.; Ekegren, J.K.; Wannberg, J.; Kihlstroem, J.; Unge, T.; Wallberg, H.; Samuelsson, B.; Larhed, M.; Hallberg, A. HIV-1 protease inhibitors with a transition-state mimic comprising a tertiary alcohol: improved antiviral activity in cells (2010), J. Med. Chem., 53, 607-615.
[Khedkar 2010] Khedkar, V.M.; Ambre, P.K.; Verma, J.; Shaikh, M.S.; Pissurlenkar, R.R.; Coutinho, E.C. Molecular docking and 3D-QSAR studies of HIV-1 protease inhibitors (2010), J. Mol. Model., 16, 1251-1268.
[Nalam 2010] Nalam, M.N.; Ali, A.; Altman, M.D.; Reddy, G.S.; Chellappan, S.; Kairys, V.; Ozen, A.; Cao, H.; Gilson, M.K.; Tidor, B.; Rana, T.M.; Schiffer, C.A. Evaluating the substrate-envelope hypothesis: structural analysis of novel HIV-1 protease inhibitors designed to be robust against drug resistance (2010), J. Virol., 84, 5368-5378.
[Ali 2010] Ali, A.; Reddy, G.S.; Nalam, M.N.; Anjum, S.G.; Cao, H.; Schiffer, C.A.; Rana, T.M. Structure-based design, synthesis, and structure-activity relationship studies of HIV-1 protease inhibitors incorporating phenyloxazolidinones (2010), J. Med. Chem., 53, 7699-7708.
[Ghosh 2011] Ghosh, A.K.; Chapsal, B.D.; Baldridge, A.; Steffey, M.P.; Walters, D.E.; Koh, Y.; Amano, M.; Mitsuya, H. Design and synthesis of potent HIV-1 protease inhibitors incorporating hexahydrofuropyranol-derived high affinity P2 ligands: structure-activity studies and biological evaluation (2011), J. Med. Chem., 54, 622-634.
[Tie 2012] Tie, Y.; Wang, Y.F.; Boross, P.I.; Chiu, T.Y.; Ghosh, A.K.; Tozser, J.; Louis, J.M.; Harrison, R.W.; Weber, I.T. Critical differences in HIV-1 and HIV-2 protease specificity for clinical inhibitors (2012), Protein Sci., 21, 339-350.